Inflammation resolution concept
Inflammatory signalling in atrial cardiomyocytes: a novel unifying principle in atrial fibrillation pathophysiology. Dobromir Dobrev, et al. Nat Rev Cardiol. 2022 Sep 15 ;20(3):145-167. PMC9477170, F3

In response to injury or infection, acute inflammation is activated to favour the return to homeostasis. During the initiation phase, damage signals (pathogen-associated molecular patterns (PAMPs) and damage-associated molecular patterns (DAMPs) promote phospholipase A2 (PLA2)-induced accumulation of arachidonic acid (AA), activation of the nuclear factor-κB (NF-κB) pathway and assembly of the NLRP3 inflammasome, leading to the release of pro-inflammatory substances, recruitment of polymorphonuclear leukocytes (PMNs) and monocyte polarization towards pro-inflammatory M1 macrophages. Apoptotic PMNs and M1 macrophages secrete 12-lipoxygenase (12-LOX) and 15-LOX, which triggers lipid-mediator class switching, signalled by increased production of resolution-promoting mediators from AA, eicosapentaenoic acid (EPA) and docosahexaenoic acid (DHA). Pro-resolution autacoids orchestrate the inhibition of PMN infiltration, the increased release of anti-inflammatory cytokines (IL-10 and IL-13) and increased macrophage polarization to anti-inflammatory M2 macrophages to phagocytize damaged cells. Inflammation resolution is characterized by efferocytosis, tissue repair, wound healing, preservation of functions and homeostasis. Failed resolution of inflammation is associated with dysfunctional triggering of lipid-mediator class switching, perpetuation of production and secretion of pro-inflammatory mediators (IL-1β, IL-6 and IL-18), aggravation and chronicity of the inflammatory status, development of fibrosis, myocardial damage, loss of myocardial function and arrhythmogenesis. CaMKII, calcium/calmodulin-dependent kinase II; COX, cyclooxygenase; CYP450, cytochrome P450; LTB4, leukotriene B4, LXA4, lipoxin A4; MAPK, mitogen-activated protein kinase; NLRP3, NACHT-, LRR- and pyrin domain-containing 3; PGE2, prostaglandin E2; PGI2, prostaglandin I2; ROS, reactive oxygen species; TXA2, thromboxane A2.

Possible Homo sapiens genes, matched automatically to the figure's text: MT-CO2, MT-CO1, NLRP3, IL13
